3-hydroxy-4-methyl-anthranilate pentapeptide lactone (cpd34611) in ModelSEED biochemistry

formula C31H46N6O8, charge 0, mass 630.74; SMILES Cc1ccc(C(=O)N[C@@H]2C(=O)N[C@H](C(C)C)C(=O)N3CCC[C@H]3C(=O)N(C)CC(=O)N(C)[C@@H](C(C)C)C(=O)O[C@@H]2C)c(N)c1O; InChIKey IDANITFECICAJB-MPKZYAHHSA-N

MetaCyc CPD-18437

Formed in:
- 3 ATP + 2 S-Adenosyl-L-methionine + Glycine + L-Proline + L-Valine + 4-MHA-THR-VAL-AcmD-Proteins <=> 3 ADP + 3 Phosphate + 2 S-Adenosyl-homocysteine + 5 H+ + ACP + 3-hydroxy-4-methyl-anthranilate pentapeptide lactone (rxn46871)
Consumed in:
- 3 O2 + 4 3-hydroxy-4-methyl-anthranilate pentapeptide lactone => 6 H2O + 2 Dactinomycin (rxn41441)